Text mining of the figure suggests these Homo sapiens genes: SAV1, MST1, LATS2, LATS1, YAP1

Caption: illustrates the Hippo signaling pathway in its "OFF" and "ON" states, highlighting its role in regulating cell growth and proliferation. In the Hippo OFF state, the kinase cascade involving MST1/2 and LATS1/2 is inactive, allowing YAP1/TAZ to translocate into the nucleus and associate with TEAD transcription factors, thereby promoting transcription of genes involved in growth and proliferation. Conversely, in the Hippo ON state, MST1/2, with the assistance of SAV1, activates LATS1/2 in a complex with MOB1. This leads to the phosphorylation of YAP1/TAZ, creating a binding site for the 14-3-3 protein, which sequesters YAP1/TAZ in the cytoplasm and promotes their degradation. As a result, YAP1/TAZ is prevented from entering the nucleus, inhibiting TEAD-mediated transcription and suppressing growth and proliferation. LATS1/2 - Large Tumor Suppressor Kinase 1 and 2; MOB1 - Mps One Binder Kinase Activator-like 1; MST1/2 - Mammalian Sterile 20-like Kinase 1 and 2; SAV1 - Salvador Homolog 1; TAZ - Transcriptional Coactivator with PDZ-binding Motif; TEAD - TEA Domain Family Member; YAP1 - Yes-associated Protein 1
Paper: Unraveling the Hippo pathway: YAP/TAZ as central players in cancer metastasis and drug resistance. Nehmat Ghaboura, et al. EXCLI J. 2025;24(NA). PMC12235270, F2
Pathway figure: Unraveling the Hippo pathway: YAP/TAZ as central players in cancer metastasis and drug resistance
